COMPLEMENT ACTIVATION FRAGMENT Bb IN EARLY PREGNANCY AND SPONTANEOUS PRETERM BIRTH
COMPLEMENT ACTIVATION FRAGMENT Bb IN EARLY PREGNANCY AND SPONTANEOUS PRETERM BIRTH. ANNE M. LYNCH, et al. Am J Obstet Gynecol. 2008 Oct;199(4):354.e1-354.e8. PMC2586079, F1

Complement has three initiating mechanisms known as the classical, lectin, and alternative pathways. The triggers for these pathways include: immune complexes, apoptotic bodies, mitochondrial membranes, mitochondrial cardiolipin, C-reactive protein, endothelial neoepitopes in ischemic tissue (classical pathway), carbohydrates on pathogens (lectin pathway) and “tickover, ”, polysaccharides, endotoxin, IgA immune complexes, C3 nephritic factor, absence or interference with regulatory proteins (alternative pathway) . Biological functions of the complement system are achieved through the production of activation fragments (e.g. C3a, C5a, C5b-9). The classical, lectin and alternative complement pathways converge to generate enzymes called C3 convertases which cleave C3 into C3b and C3a. C3b is a major effector molecule of the complement system. C3b binds to the surface of foreign cells and opsonizes the cells for phagocytosis. Through a series of reactions the membrane attack complex (MAC) is formed. This complex can insert into membranes and has the potential to damage cells. Factors B, D and Properdin initiate activation of C3 directly through the alternative pathway initiation complex or through the amplification loop when C3b is formed. The Bb activation product is derived from factor B and serves as a protease that is able to cleave additional C3 molecules. In the absence of Bb generation, no alternative pathway activation is possible. The production of C3b, triggered from engagement of the classical or lectin pathways is augmented through the alternative pathway amplification loop that is essential to generate pathogenic pro-inflammatory mediators in vivo .

Possible Homo sapiens genes, matched automatically to the figure's text: C1S, C1R, C2, C3, C5
